1-(3-O-sulfo-beta-D-galactosyl)-ceramide + H2O = a beta-D-Gal-(1<->1')-ceramide + sulfate + H(+)
Rhea reaction RHEA:74519

Left side:
- 1-(3-O-sulfo-beta-D-galactosyl)-ceramide [1-(3-O-sulfonato-β-D-galactosyl)ceramide(1−)]: CHEBI:82953; formula C10H16NO11SR2, charge -1; SMILES *C(=O)N[C@@H](CO[C@@H]1O[C@H](CO)[C@H](O)[C@H](OS(=O)(=O)[O-])[C@H]1O)[C@@H](*)O
- H2O [water]: CHEBI:15377; formula H2O, charge 0; SMILES O
Right side:
- a beta-D-Gal-(1<->1')-ceramide [β-galactosylceramide]: CHEBI:143593; formula C10H17NO8R2, charge 0; SMILES [1*]C(=O)N[C@@H](CO[C@@H]1O[C@H](CO)[C@H](O)[C@H](O)[C@H]1O)[C@@H]([2*])O
- sulfate: CHEBI:16189; formula O4S, charge -2; SMILES O=S(=O)([O-])[O-]
- H(+) [hydron]: CHEBI:15378; formula H, charge 1; SMILES [H+]
Reaction SMILES (left to right): *C(=O)N[C@@H](CO[C@@H]1O[C@H](CO)[C@H](O)[C@H](OS(=O)(=O)[O-])[C@H]1O)[C@@H](*)O.[H]O[H]>>[1*]C(=O)N[C@@H](CO[C@@H]1O[C@H](CO)[C@H](O)[C@H](O)[C@H]1O)[C@@H]([2*])O.O=S(=O)([O-])[O-].[H+]
Status: approved, chemically balanced.
Cross-references: MetaCyc CEREBROSIDE-SULFATASE-RXN
General form of 1 reaction(s):
- an N-acyl-1-beta-D-(3-O-sulfo)-galactosyl-sphing-4-enine + H2O = a beta-D-galactosyl-(1<->1')-N-acylsphing-4-enine + sulfate + H(+) (RHEA:21300)

Literature: PMID:24294900, PMID:12888274, PMID:938679
